Candidate Homo sapiens genes, from OCR of the figure and alias matching: FMO3

Caption: Representation of the methylamine pathway illustrating the microbiota–host co-metabolism. Bacterial enzymes use dietary substrates, choline, betaine, l-carnitine, γ-butyrobetaine, trimethylamine-N-oxide (TMAO) to synthesise trimethylamine (TMA), which is transferred across the intestinal endothelium to the circulation and transported to the liver where it is metabolised into TMAO by the enzyme flavin-containing monooxygenase (FMO3). The TMA substrate betaine can be synthesised from choline and l-carnitine. 1: Choline TMA lyase; 2: betaine reductase; 3: carnitine reductase; 4: carnitine TMA lyase; 5: TMAO reductase; 6: choline dehydrogenase; 7: betaine aldehyde dehydrogenase; 8: l-carnitine dehydrogenase; 9: γ-butyrobetaine dioxygenase; 10: γ-butyrobetainyl-CoA: carnitine CoA transferase
Paper: Implication of gut microbiota metabolites in cardiovascular and metabolic diseases. Francois Brial, et al. Cell Mol Life Sci. 2018;75(21):3977-3990. PMC6182343, F2
Pathway figure: Representation of the methylamine pathway illustrating the microbiota–host co-metabolism
